MNXR199281: alpha-L-rhamnosyl-(1->4)-D-glucuronate lyase

Reaction: L-rhamnopyranose + H(+) + 4-deoxy-L-threo-hex-4-enopyranuronate = alpha-L-Rhamnosyl-(1->4)-D-glucuronate
Mass and charge balanced.
Compounds:
- L-rhamnopyranose (MNXM1364300; chebi:62346), C6H12O5, charge 0, SMILES C[C@@H]1OC(O)[C@H](O)[C@H](O)[C@H]1O
- H(+) (MNXM1; mnx:PROTON), H, charge 1, SMILES [H+]
- 4-deoxy-L-threo-hex-4-enopyranuronate (MNXM729034; chebi:195277), C6H7O6, charge -1, SMILES O=C([O-])C1=C[C@H](O)[C@@H](O)C(O)O1
- alpha-L-Rhamnosyl-(1->4)-D-glucuronate (MNXM1556251; keggC:C22899), C12H20O11, charge 0, SMILES C[C@@H]1O[C@@H](O[C@H]2[C@H](O)[C@@H](O)[C@H](O)O[C@@H]2C(=O)O)[C@H](O)[C@H](O)[C@H]1O
EC numbers: 4.2.2.28 (alpha-L-rhamnosyl-(1->4)-beta-D-glucuronate lyase)

The same reaction in each source database:
- KEGG R13297 (alpha-L-rhamnosyl-(1->4)-D-glucuronate lyase): alpha-L-Rhamnosyl-(1->4)-D-glucuronate <=> L-Rhamnose + 4-Deoxy-L-threo-hex-4-enopyranuronate
